Caption: Project outline. Abbreviations: h, human; r, rat; TTR, transthyretin; T4, thyroxine; AOP, adverse outcome pathway; EC50, effective concentration at half-maximum activity; MD, molecular dynamics
Paper: New Docking,
Molecular Dynamics, and QSAR Models to
Predict Disruption of Human and Rat Transthyretin Function by Per-
and Polyfluoroalkyl Substances (PFAS). Nuno M. S. Almeida, et al. Chem Res Toxicol. 2026 Apr 27;39(5). PMC13188166, F1
Pathway figure: Project outline
